Escherichia coli serotype O:50 O antigen biosynthesis

Organisms with evidence: Bacillus subtilis subsp. subtilis str. 168, Escherichia coli str. K-12 substr. MG1655, Staphylococcus aureus, Bacillus spizizenii str. W23, Escherichia coli
Source: MetaCyc
The source copy stores no step order; order and directions below are inferred from shared metabolites.

Identifier: PWY-8252
Pathway class: O-Antigen Biosynthesis
Expected taxonomic range: Gammaproteobacteria

Reaction steps:
1. UDP-N-acetyl-α-D-glucosamine + di-trans,octa-cis-undecaprenyl phosphate => N-acetyl-α-D-glucosaminyldiphospho-ditrans,octacis-undecaprenol + UMP (EC 2.7.8.33; GLCNACPTRANS-RXN)
   enzyme: UDP-N-acetylglucosamine—undecaprenyl-phosphate N-acetylglucosaminephosphotransferase [Bacillus subtilis], encoded by tagO (BSU35530); inhibited by a tunicamycin; located in plasma membrane (sensu Gram-positive Bacteria)
   enzyme: UDP-N-acetylglucosamine—undecaprenyl-phosphate N-acetylglucosaminephosphotransferase [Escherichia coli], encoded by rfe (b3784); cofactors: Mg2+; activated by CHAPS; inhibited by a tunicamycin; located in inner membrane (sensu Gram-negative Bacteria), cell wall (sensu Gram-negative Bacteria)
   enzyme: UDP-N-acetylglucosamine—undecaprenyl-phosphate N-acetylglucosaminephosphotransferase [Staphylococcus aureus], encoded by tarO (X5EH87); inhibited by a tunicamycin
   enzyme: undecaprenyl-phosphate N-acetylglucosaminyl 1-phosphate transferase [Bacillus subtilis], encoded by tarO (Q3V4K4); inhibited by a tunicamycin
   enzyme: UDP-N-acetylglucosamine—undecaprenyl-phosphate N-acetylglucosaminephosphotransferase, gene not recorded
   enzyme: UDP-N-acetylglucosamine-undecaprenyl-phosphate N-acetylglucosaminephosphotransferase [Escherichia coli], encoded by wecA
2. dTDP-β-L-rhamnose + N-acetyl-α-D-glucosaminyldiphospho-ditrans,octacis-undecaprenol => beta-L-Rha-(1->4)-alpha-D-GlcNAc-PP-Und + dTDP + H+ (EC 2.4.1.-; RXN-21869)
   enzyme: dTDP-L-rhamnose:alpha-D-GlcNAc-PP-Und beta-(1,4)-rhamnosyltransferase, gene not recorded
3. dTDP-β-L-rhamnose + beta-L-Rha-(1->4)-alpha-D-GlcNAc-PP-Und => alpha-L-Rha-(1->3)-beta-L-Rha-(1->4)-alpha-D-GlcNAc-PP-Und + dTDP + H+ (EC 2.4.1.-; RXN-22288)
   enzyme: dTDP-L-rhamnose:beta-L-Rha-(1,4)-alpha-D-GlcNAc-PP-Und alpha(1,3)-rhamnosyltransferase, gene not recorded
4. dTDP-β-L-rhamnose + alpha-L-Rha-(1->3)-beta-L-Rha-(1->4)-alpha-D-GlcNAc-PP-Und => alpha-L-Rha-(1->2)-alpha-L-Rha-(1->3)-beta-L-Rha-(1->4)-alpha-D-GlcNAc-PP-Und + dTDP + H+ (EC 2.4.1.-; RXN-22289)
   enzyme: dTDP-L-rhamnose:alpha-L-Rha-(1,3)-beta-L-Rha-(1,4)-alpha-D-GlcNAc-PP-Und alpha(1,2)-rhamnosyltransferase, gene not recorded
5. alpha-L-Rha-(1->2)-alpha-L-Rha-(1->3)-beta-L-Rha-(1->4)-alpha-D-GlcNAc-PP-Und + H+ [out] => alpha-L-Rha-(1->2)-alpha-L-Rha-(1->3)-beta-L-Rha-(1->4)-alpha-D-GlcNAc-PP-Und [out] + H+ (RXN-22293)
   enzyme: Escherichia coli O:50 antigen repeat unit flippase, gene not recorded
6. 2 alpha-L-Rha-(1->2)-alpha-L-Rha-(1->3)-beta-L-Rha-(1->4)-alpha-D-GlcNAc-PP-Und => Escherichia coli serotype O:50 O antigen + di-trans,octa-cis-undecaprenyl diphosphate + H+ (EC 2.4.99.-; RXN-22294)
   enzyme: Escherichia coli O:50 antigen polymerase, gene not recorded
   follows step 4

Genes (4): tagO, rfe, tarO, wecA
